# 3-(4-hydroxyphenyl)lactate hydro-lyase (4-coumarate-forming)
KEGG reaction R08766

[Equation]
(R)-3-(4-Hydroxyphenyl)lactate <=> 4-Coumarate + H2O

[Compounds]
  H2O (C00001, H2O)
  4-Coumarate (C00811, C9H8O3)
  (R)-3-(4-Hydroxyphenyl)lactate (C03964, C9H10O4)

[Substrate-product pairs]
  4-Coumarate / (R)-3-(4-Hydroxyphenyl)lactate (RC02347)

[Pathways]
  Ubiquinone and other terpenoid-quinone biosynthesis (map00130)
  Biosynthesis of secondary metabolites (map01110)

[Enzymes]
  (EC 4.2.1.-)

[Comment]
  enzyme not yet characterized

[References]
  Meganathan R. Ubiquinone biosynthesis in microorganisms. FEMS Microbiol Lett 203:131-9 (2001) PMID:11583838
